Relations of Homo sapiens MIR604 in Comparative Toxicogenomics Database, through Pathway Commons

MIR604 is affected by Lactic Acid [PMID 30851411]; progesterone [PMID 22950660].